MNXR153942: Glucuronidation of 3- (3-Hydroxyphenyl)Propionate Hydroxy Derivative

Reaction: 3-(3-Hydroxy-Phenyl)Propionate Hydroxy Derivative (MNXM1091832) + UDP-alpha-D-glucuronate (MNXM1104890) = 3-(3-Hydroxy-Phenyl)Propionate Hydroxy Derivative Glucuronide (MNXM1091833) + UDP (MNXM1102128)
Not balanced or not checked.
Compounds:
- 3-(3-Hydroxy-Phenyl)Propionate Hydroxy Derivative (MNXM1091832; biggM:3hpppnoh)
- UDP-alpha-D-glucuronate (MNXM1104890; chebi:58052), C15H19N2O18P2, charge -3, SMILES O=C1C=CN([C@@H]2O[C@H](COP(=O)([O-])OP(=O)([O-])O[C@H]3O[C@H](C(=O)[O-])[C@@H](O)[C@H](O)[C@H]3O)[C@@H](O)[C@H]2O)C(=O)N1
- 3-(3-Hydroxy-Phenyl)Propionate Hydroxy Derivative Glucuronide (MNXM1091833; biggM:3hpppnohgluc)
- UDP (MNXM1102128; chebi:58223), C9H11N2O12P2, charge -3, SMILES O=C1C=CN([C@@H]2O[C@H](COP(=O)([O-])OP(=O)([O-])[O-])[C@@H](O)[C@H]2O)C(=O)N1

The same reaction in each source database:
- BiGG 3HPPPNOHGLUCc (Glucuronidation of 3- (3-Hydroxyphenyl)Propionate Hydroxy Derivative): H+ + UDP C9H11N2O12P2 + 3-(3-Hydroxy-Phenyl)Propionate Hydroxy Derivative Glucuronide = UDP-D-glucuronate + 3-(3-Hydroxy-Phenyl)Propionate Hydroxy Derivative
